Automatic matches of the figure's words to Homo sapiens gene names (unchecked): TIGIT, LAG3, TOX, TOX2, RHOB, CERS4, AHR, TCF7, TAM, ARG1

Caption: Regulatory mechanisms of T cell exhaustion. This figure systematically illustrates the multi‐level coordinated regulatory network underlying T cell exhaustion. (A) Persistent antigen exposure causes long‐term, low‐intensity activation of TCR signaling, leading to the gradual loss of T cell effector functions and activation of key transcription factors such as NFAT and TOX, thereby initiating epigenetic reprogramming. (B) Multiple epigenetic reprogramming mechanisms, including transcriptional regulators, dynamic changes in chromatin accessibility, histone modifications, and DNA methylation, collectively drive the transition of T cells to an exhausted phenotype. (C) Emerging regulatory factors highlight that dysbiosis of the intestinal microbiota and microbiota‐derived metabolites profoundly influence T cell exhaustion. (D) Metabolic disorders and the immunosuppressive microenvironment promote T cell exhaustion through multiple pathways. For example, mitochondrial damage induces excessive production of ROS, which in turn promotes NFAT activation. Immunosuppressive cells and their associated mediators cooperate to establish an inhibitory network. In addition, methionine metabolism generates high levels of SAM and MTA, leading to chromatin condensation in T cells and epigenetic remodeling, thereby consolidating exhaustion‐related gene expression profiles. Abbreviations: TCR, T cell receptor; NFAT, nuclear factor of activated T cell; TOX, thymocyte selection–associated high mobility group box protein; ROS, reactive oxygen species; SAM, S‐adenosylmethionine; MTA, 5‐methylthioadenosine
Paper: T Cell Exhaustion in Cancer Immunotherapy: Heterogeneity, Mechanisms, and Therapeutic Opportunities. Yang Yu, et al. Adv Sci (Weinh). 2026 Jun;13(35). PMC13292197, F2
Pathway figure: Regulatory mechanisms of T cell exhaustion
